Type: natural product

Targets:
- cyclin dependent kinase 19 [CDK19] (inhibitor, inhibition; pKd 8.0; human; PMID 19844931)
- cyclin dependent kinase 8 [CDK8] (inhibitor, inhibition; pKd 7.8; human; PMID 19844931)
- Rho associated coiled-coil containing protein kinase 1 [ROCK1] (inhibitor, inhibition; pKd 6.6; human; PMID 19844931)
- Rho associated coiled-coil containing protein kinase 2 [ROCK2] (inhibitor, inhibition; pKd 6.7; human; PMID 19844931)

Ligand: cortistatin A